ABCC13 (Homo sapiens): relations recorded in Comparative Toxicogenomics Database

ABCC13 is affected by 17beta-estradiol [PMID 16474171]; Arsenic Trioxide [PMID 20458559]; aflatoxin B1 [PMID 27153756]; benzo[a]pyrene [PMID 22316170]; bisphenol A [PMID 16474171]; folic acid [PMID 21867686]; genistein [PMID 16474171]; hydroquinone O-beta-D-glucopyranoside [PMID 17103032]; kojic acid [PMID 16595896]; polychlorobiphenyl [PMID 16474171].